# GPRIN1
Organism: Homo sapiens
Identifier: Q7Z2K8
Protein name: G protein-regulated inducer of neurite outgrowth 1

Regulation collected from pathway and interaction resources:
1. MECP2 (Methyl-CpG-binding protein 2) activates GPRIN1 [SIGNOR; PMID 18511691]

Intercellular roles and location: intracellular, plasma membrane